Pathway figure: SMRT and N-CoR Corepressors Are Regulated by Distinct Kinase Signaling Pathways
Paper: SMRT and N-CoR Corepressors Are Regulated by Distinct Kinase Signaling Pathways. Brian A. Jonas, et al. J Biol Chem. ;279(52):54676-54686. PMC2653424, F9

Caption: A model of the effects of growth factor receptors and downstream signal transducers on SMRT and N-CoR function is shown. The EGF receptor (EGFR) or anisomycin activates MEKK1 signaling, which, in turn, strongly inhibits SMRT function by causing release of SMRT from its nuclear receptor partners and export out of the nucleus. MEK1, activated by MEKK1, also has strong inhibitory effects on SMRT function (solid arrows). The EGF receptor exerts an additional, weaker inhibitory effect on SMRT through a second, poorly understood pathway (dashed arrows); N-CoR appears to be subject only to this secondary pathway.
